# ARL4D
Organism: Homo sapiens
Identifier: P49703
Protein name: ADP-ribosylation factor-like protein 4D

Regulation collected from pathway and interaction resources:
- TGFBR1 (TGF-beta receptor type-1) acts on ARL4D [HPRD, PhosphoPoint; PMID 15761153]
- HIF1A (Hypoxia-inducible factor 1-alpha) regulates transcription of ARL4D [HTRIdb; PMID 19828020]
- Binding partners, no direction known: APP [HINT, InnateDB; PMID 21244100, 21832049]; ARL6IP1 [HPRD, SPIKE; PMID 10508919, 16189514]; CCDC102B [InnateDB, IntAct; PMID 25416956]; CNPY4 [HPRD, SPIKE; PMID 16169070]; DNAJA1 [HPRD, SPIKE; PMID 16169070]; EIF2B1 [HPRD, SPIKE; PMID 16169070]; EML4 [HPRD, SPIKE; PMID 16169070]; EPRS1 [HPRD, SPIKE; PMID 16169070]; MAPK8IP3 [HPRD, SPIKE; PMID 16169070]; NDRG1 [HPRD, SPIKE; PMID 16169070]; PGAM1 [HPRD, SPIKE; PMID 16169070]; PRKCSH [HPRD, SPIKE; PMID 16169070]; SNRPN [HPRD, SPIKE; PMID 16169070]; TLE1 [HPRD, SPIKE; PMID 16169070]; TMEM230 [HPRD, SPIKE; PMID 16169070]; UBR1 [HPRD, SPIKE; PMID 16169070]; UNC119 [HPRD, SPIKE; PMID 16169070]

Intercellular roles and location: intracellular, plasma membrane